YLR410W-A (SGD:S000007379)
Organism: Saccharomyces cerevisiae S288C
Type: Gene Ontology causal activity model

Annotated activities:
- YLR410W-A has RNA binding [sequence similarity: PMID 9582191]
- YLR410W-A acts in retrotransposition [sequence similarity: PMID 9582191]
Other statements:
- YLR410W-A (located in retrotransposon nucleocapsid) [sequence similarity: PMID 9582191]